EC 3.5.3.23: N-succinylarginine dihydrolase

Other names: arginine succinylhydrolase; N(2)-succinylarginine dihydrolase; SADH
Class: Hydrolases (EC 3.-.-.-) > Acting on carbon-nitrogen bonds, other than peptide bonds (EC 3.5.-.-) > In linear amidines (EC 3.5.3.-)
Reaction catalysed:
- N(2)-succinyl-L-arginine + 2 H2O + 2 H(+) = N(2)-succinyl-L-ornithine + 2 NH4(+) + CO2
Rhea reactions: N(2)-succinyl-L-arginine + 2 H2O + 2 H(+) = N(2)-succinyl-L-ornithine + 2 NH4(+) + CO2 (RHEA:19533)
Comments:
- Arginine, N(2)-acetylarginine and N(2)-glutamylarginine do not act as substrates.
- The second enzyme in the arginine succinyltransferase (AST) pathway for the catabolism of arginine.
- This pathway converts the carbon skeleton of arginine into glutamate, with the concomitant production of ammonia and conversion of succinyl-CoA into succinate and CoA.
- The five enzymes involved in this pathway are EC 2.3.1.109, EC 3.5.3.23, EC 2.6.1.11, EC 1.2.1.71 and EC 3.5.1.96.
Pathways recorded on its proteins:
- Amino-acid degradation; L-arginine degradation via AST pathway; L-glutamate and succinate from L-arginine (138)

Swiss-Prot proteins (138 in 137 organisms):
- Acinetobacter baumannii (strain AB0057): astB (B7IA89)
- Acinetobacter baumannii (strain AB307-0294): astB (B7GVV0)
- Acinetobacter baumannii (strain ACICU): astB (B2HZS3)
- Acinetobacter baumannii (strain ATCC 17978 / DSM 105126 / CIP 53.77 / LMG 1025 / NCDC KC755 / 5377): astB (A3M9D2)
- Acinetobacter baumannii (strain AYE): astB (B0V7X3)
- Acinetobacter baumannii (strain SDF): astB (B0VQ88)
- Acinetobacter baylyi (strain ATCC 33305 / BD413 / ADP1): astB (Q6FCP9)
- Aeromonas hydrophila subsp. hydrophila (strain ATCC 7966 / DSM 30187 / BCRC 13018 / CCUG 14551 / JCM 1027 / KCTC 2358 / NCIMB 9240 / NCTC 8049): astB (A0KMV4)
- Aliivibrio fischeri (strain ATCC 700601 / ES114) (Vibrio fischeri): astB (Q5DZ79)
- Aliivibrio fischeri (strain MJ11) (Vibrio fischeri): astB (B5EV09)
- Aliivibrio salmonicida (strain LFI1238) (Vibrio salmonicida (strain LFI1238)): astB (B6EQ59)
- Burkholderia ambifaria (strain ATCC BAA-244 / DSM 16087 / CCUG 44356 / LMG 19182 / AMMD) (Burkholderia cepacia (strain AMMD)): astB (Q0BGU9)
- Burkholderia ambifaria (strain MC40-6): astB (B1YW20)
- Burkholderia cenocepacia (strain ATCC BAA-245 / DSM 16553 / LMG 16656 / NCTC 13227 / J2315 / CF5610) (Burkholderia cepacia (strain J2315)): astB (B4ECZ9)
- Burkholderia cenocepacia (strain HI2424): astB (A0K609)
- Burkholderia lata (strain ATCC 17760 / DSM 23089 / LMG 22485 / NCIMB 9086 / R18194 / 383): astB (Q39I24)
- Burkholderia mallei (strain ATCC 23344): astB (Q62LN4)
- Burkholderia mallei (strain NCTC 10229): astB (A2SA47)
- Burkholderia mallei (strain NCTC 10247): astB (A3MLY7)
- Burkholderia mallei (strain SAVP1): astB (A1V674)
- Burkholderia multivorans (strain ATCC 17616 / 249): astB (A9AD18)
- Burkholderia orbicola (strain AU 1054): astB (Q1BXP0)
- Burkholderia orbicola (strain MC0-3): astB (B1JYT6)
- Burkholderia pseudomallei (strain 1106a): astB (A3NXG1)
- Burkholderia pseudomallei (strain 1710b): astB (Q3JQC7)
- Burkholderia pseudomallei (strain 668): astB (A3NBM6)
- Burkholderia pseudomallei (strain K96243): astB (Q63SD8)
- Burkholderia thailandensis (strain ATCC 700388 / DSM 13276 / CCUG 48851 / CIP 106301 / E264): astB (Q2SXN8)
- Burkholderia vietnamiensis (strain G4 / LMG 22486) (Burkholderia cepacia (strain R1808)): astB (A4JCW1)
- Caulobacter vibrioides (strain ATCC 19089 / CIP 103742 / CB 15) (Caulobacter crescentus): astB1 (Q9AAL4), astB2 (Q9A7W1)
- Chromobacterium violaceum (strain ATCC 12472 / DSM 30191 / JCM 1249 / CCUG 213 / NBRC 12614 / NCIMB 9131 / NCTC 9757 / MK): astB (Q7NXX6)
- Chromohalobacter israelensis (strain ATCC BAA-138 / DSM 3043 / CIP 106854 / NCIMB 13768 / 1H11) (Chromohalobacter salexigens): astB (Q1QTQ8)
- Citrobacter koseri (strain ATCC BAA-895 / CDC 4225-83 / SGSC4696): astB (A8AHD7)
- Cronobacter sakazakii (strain ATCC BAA-894) (Enterobacter sakazakii): astB (A7MNV7)
- Ectopseudomonas mendocina (strain ymp) (Pseudomonas mendocina): astB (A4XWE6)
- Enterobacter sp. (strain 638): astB (A4W9J8)
- Erwinia tasmaniensis (strain DSM 17950 / CFBP 7177 / CIP 109463 / NCPPB 4357 / Et1/99): astB (B2VEK6)
- Escherichia coli (strain 55989 / EAEC): astB (B7L6L9)
- Escherichia coli (strain ATCC 8739 / DSM 1576 / NBRC 3972 / NCIMB 8545 / WDCM 00012 / Crooks): astB (B1IPI5)
- Escherichia coli (strain K12 / DH10B): astB (B1XGK6)
- Escherichia coli (strain K12 / MC4100 / BW2952): astB (C4ZZA1)
- Escherichia coli (strain K12): astB (P76216)
- Escherichia coli (strain SE11): astB (B6IBG5)
- Escherichia coli (strain SMS-3-5 / SECEC): astB (B1LDY6)
- Escherichia coli (strain UTI89 / UPEC): astB (Q1RB48)
- Escherichia coli O127:H6 (strain E2348/69 / EPEC): astB (B7USC6)
- Escherichia coli O139:H28 (strain E24377A / ETEC): astB (A7ZML3)
- Escherichia coli O157:H7: astB (Q7ADE7)
- Escherichia coli O157:H7 (strain EC4115 / EHEC): astB (B5YQ32)
- Escherichia coli O17:K52:H18 (strain UMN026 / ExPEC): astB (B7N581)
- Escherichia coli O1:K1 / APEC: astB (A1ABS6)
- Escherichia coli O45:K1 (strain S88 / ExPEC): astB (B7MAV6)
- Escherichia coli O6:H1 (strain CFT073 / ATCC 700928 / UPEC): astB (Q8FH02)
- Escherichia coli O6:K15:H31 (strain 536 / UPEC): astB (Q0TH85)
- Escherichia coli O7:K1 (strain IAI39 / ExPEC): astB (B7NT32)
- Escherichia coli O8 (strain IAI1): astB (B7M1F7)
- Escherichia coli O81 (strain ED1a): astB (B7MVM4)
- Escherichia coli O9:H4 (strain HS): astB (A8A0T7)
- Escherichia fergusonii (strain ATCC 35469 / DSM 13698 / CCUG 18766 / IAM 14443 / JCM 21226 / LMG 7866 / NBRC 102419 / NCTC 12128 / CDC 0568-73): astB (B7LQ47)
- Hahella chejuensis (strain KCTC 2396): astB (Q2SKP0)
- Idiomarina loihiensis (strain ATCC BAA-735 / DSM 15497 / L2-TR): astB (Q5QWI1)
- Legionella pneumophila (strain Corby): astB (A5ICK4)
- Legionella pneumophila (strain Lens): astB (Q5WVZ3)
- Legionella pneumophila (strain Paris): astB (Q5X4K3)
- Legionella pneumophila subsp. pneumophila (strain Philadelphia 1 / ATCC 33152 / DSM 7513): astB (Q5ZUT4)
- Marinobacter nauticus (strain ATCC 700491 / DSM 11845 / VT8) (Marinobacter aquaeolei): astB (A1U5W7)
- Myxococcus xanthus (strain DK1622): astB (Q1DDF6)
- Nitrosospira multiformis (strain ATCC 25196 / NCIMB 11849 / C 71): astB (Q2Y8M6)
- Novosphingobium aromaticivorans (strain ATCC 700278 / DSM 12444 / CCUG 56034 / CIP 105152 / NBRC 16084 / F199): astB (Q2G9Z6)
- Paraburkholderia phymatum (strain DSM 17167 / CIP 108236 / LMG 21445 / STM815) (Burkholderia phymatum): astB (B2JCG4)
- Paraburkholderia phytofirmans (strain DSM 17436 / LMG 22146 / PsJN) (Burkholderia phytofirmans): astB (B2T314)
- Paraburkholderia xenovorans (strain LB400): astB (Q141D2)
- Photobacterium profundum (strain SS9): astB (Q6LJR6)
- Photorhabdus laumondii subsp. laumondii (strain DSM 15139 / CIP 105565 / TT01) (Photorhabdus luminescens subsp. laumondii): astB (Q7N2H0)
- Pseudoalteromonas atlantica (strain T6c / ATCC BAA-1087): astB (Q15TB5)
- Pseudoalteromonas translucida (strain TAC 125): astB (Q3ID31)
- Pseudomonas aeruginosa (strain ATCC 15692 / DSM 22644 / CIP 104116 / JCM 14847 / LMG 12228 / 1C / PRS 101 / PAO1): astB (O50175)
- Pseudomonas aeruginosa (strain LESB58): astB (B7UY35)
- Pseudomonas aeruginosa (strain UCBPP-PA14): astB (Q02I59)
- Pseudomonas entomophila (strain DSM 28517 / CCUG 61470 / CECT 7985 / L48): astB (Q1I6Z6)
- Pseudomonas fluorescens (strain ATCC BAA-477 / NRRL B-23932 / Pf-5): astB (Q4K838)
- Pseudomonas fluorescens (strain Pf0-1): astB (Q3K886)
- Pseudomonas fluorescens (strain SBW25): astB (C3JXY6)
- Pseudomonas paraeruginosa (strain DSM 24068 / PA7) (Pseudomonas aeruginosa (strain PA7)): astB (A6VA75)
- Pseudomonas putida (strain ATCC 47054 / DSM 6125 / CFBP 8728 / NCIMB 11950 / KT2440): astB (Q88EI5)
- Pseudomonas putida (strain ATCC 700007 / DSM 6899 / JCM 31910 / BCRC 17059 / LMG 24140 / F1): astB (A5W0D6)
- Pseudomonas putida (strain GB-1): astB (B0KR46)
- Pseudomonas putida (strain W619): astB (B1JCH2)
- Pseudomonas savastanoi pv. phaseolicola (strain 1448A / Race 6) (Pseudomonas syringae pv. phaseolicola (strain 1448A / Race 6)): astB (Q48G20)
- Pseudomonas syringae pv. syringae (strain B728a): astB (Q4ZQH9)
- Pseudomonas syringae pv. tomato (strain ATCC BAA-871 / DC3000): astB (Q885J6)
- Rhizorhabdus wittichii (strain DSM 6014 / CCUG 31198 / JCM 15750 / NBRC 105917 / EY 4224 / RW1) (Sphingomonas wittichii): astB (A5V3M9)
- Salmonella agona (strain SL483): astB (B5F7I9)
- Salmonella arizonae (strain ATCC BAA-731 / CDC346-86 / RSK2980): astB (A9MFF9)
- Salmonella dublin (strain CT_02021853): astB (B5FJD5)
- Salmonella enteritidis PT4 (strain P125109): astB (B5QWI7)
- Salmonella gallinarum (strain 287/91 / NCTC 13346): astB (B5RAZ8)
- Salmonella heidelberg (strain SL476): astB (B4TGE3)
- Salmonella newport (strain SL254): astB (B4T3Z7)
- Salmonella paratyphi A (strain AKU_12601): astB (B5BA69)
- Salmonella paratyphi A (strain ATCC 9150 / SARB42): astB (Q5PHC1)
- Salmonella paratyphi B (strain ATCC BAA-1250 / SPB7): astB (A9N275)
- Salmonella schwarzengrund (strain CVM19633): astB (B4TUC4)
- Salmonella typhi: astB (Q8Z6G2)
- Salmonella typhimurium (strain LT2 / SGSC1412 / ATCC 700720): astB (Q8ZPU9)
- Serratia proteamaculans (strain 568): astB (A8GFQ2)
- Shewanella amazonensis (strain ATCC BAA-1098 / SB2B): astB (A1S572)
- Shewanella baltica (strain OS155 / ATCC BAA-1091): astB (A3D5H7)
- Shewanella baltica (strain OS185): astB (A6WP88)
- Shewanella baltica (strain OS195): astB (A9L516)
- Shewanella baltica (strain OS223): astB (B8E786)
- Shewanella denitrificans (strain OS217 / ATCC BAA-1090 / DSM 15013): astB (Q12LR7)
- Shewanella frigidimarina (strain NCIMB 400): astB (Q080J1)
- Shewanella halifaxensis (strain HAW-EB4): astB (B0TP13)
- Shewanella loihica (strain ATCC BAA-1088 / PV-4): astB (A3QF43)
- Shewanella oneidensis (strain ATCC 700550 / JCM 31522 / CIP 106686 / LMG 19005 / NCIMB 14063 / MR-1): astB (Q8EDN7)
- Shewanella pealeana (strain ATCC 700345 / ANG-SQ1): astB (A8H2S2)
- Shewanella piezotolerans (strain WP3 / JCM 13877): astB (B8CN09)
- Shewanella putrefaciens (strain CN-32 / ATCC BAA-453): astB (A4Y7N9)
- Shewanella sediminis (strain HAW-EB3): astB (A8FX76)
- Shewanella sp. (strain ANA-3): astB (A0KVZ2)
- Shewanella sp. (strain W3-18-1): astB (A1RIU9)
- Shewanella woodyi (strain ATCC 51908 / MS32): astB (B1KNK9)
- Shigella boydii serotype 4 (strain Sb227): astB (Q321N7)
- Shigella dysenteriae serotype 1 (strain Sd197): astB (Q32G87)
- Shigella sonnei (strain Ss046): astB (Q3Z293)
- Sphingopyxis alaskensis (strain DSM 13593 / LMG 18877 / RB2256) (Sphingomonas alaskensis): astB (Q1GRR9)
- Yersinia enterocolitica serotype O:8 / biotype 1B (strain NCTC 13174 / 8081): astB (A1JS35)
- Yersinia pestis: astB (Q8D0D8)
- Yersinia pestis (strain Pestoides F): astB (A4TJU4)
- Yersinia pestis bv. Antiqua (strain Angola): astB (A9QZ60)
- Yersinia pestis bv. Antiqua (strain Antiqua): astB (Q1C8A8)
- Yersinia pseudotuberculosis serotype I (strain IP32953): astB (Q66B18)
- Yersinia pseudotuberculosis serotype IB (strain PB1/+): astB (B2K297)
- Yersinia pseudotuberculosis serotype O:1b (strain IP 31758): astB (A7FIL3)
- Yersinia pseudotuberculosis serotype O:3 (strain YPIII): astB (B1JMD0)
- Zymomonas mobilis subsp. mobilis (strain ATCC 31821 / ZM4 / CP4): astB (Q5NNB4)
